Reaction: reduced [NADPH--hemoprotein reductase] (MNXM1090405) + (4S)-limonene (MNXM1372148) + O2 (MNXM735438) = oxidized [NADPH--hemoprotein reductase] (MNXM1090406) + (1S,5R)-carveol (MNXM1371224) + H2O (WATER)
Not balanced or not checked.
Compounds:
- reduced [NADPH--hemoprotein reductase] (MNXM1090405; rheaG:11964)
- (4S)-limonene (MNXM1372148; chebi:15383), C10H16, charge 0, SMILES C=C(C)[C@@H]1CC=C(C)CC1
- O2 (MNXM735438; chebi:15379), O2, charge 0, SMILES O=O
- oxidized [NADPH--hemoprotein reductase] (MNXM1090406; rheaG:11965)
- (1S,5R)-carveol (MNXM1371224; chebi:15389), C10H16O, charge 0, SMILES C=C(C)[C@@H]1CC=C(C)[C@@H](O)C1
- H2O (WATER; mnx:WATER), H2O, charge 0, SMILES [H]O[H]

The same reaction in each source database:
- Rhea: (4S)-limonene + reduced [NADPH--hemoprotein reductase] + O2 = (1S,5R)-carveol + oxidized [NADPH--hemoprotein reductase] + H2O + H(+)

Names: (S)-limonene 6-monooxygenase
EC numbers: 1.14.14.51 ((S)-limonene 6-monooxygenase)
Source identifiers: Rhea 17945
MetaNetX MNXR165915
